MNXR123584: cis,cis-delta15,27-3-oxo-C46:2-[acyl-carrier protein] reductase

Reaction: O-[S-(3R-hydroxy-15Z,27Z-hexatetracontadienoylpantetheine)-4'-phosphoryl]-L-serine residue + NADP(+) = O-[S-3-oxo-(15Z,27Z-hexatetracontadienoylpantetheine)-4'-phosphoryl]-L-serine residue + H(+) + NADPH
Mass and charge balanced.
Compounds:
- O-[S-(3R-hydroxy-15Z,27Z-hexatetracontadienoylpantetheine)-4'-phosphoryl]-L-serine residue (MNXM11024; chebi:87900), C60H111N3O10PS*2, charge -1, SMILES [*]N[C@@H](COP(=O)([O-])OCC(C)(C)[C@@H](O)C(=O)NCCC(=O)NCCSC(=O)C[C@H](O)CCCCCCCCCCC/C=C\CCCCCCCCCC/C=C\CCCCCCCCCCCCCCCCCC)C([*])=O
- NADP(+) (MNXM5; chebi:58349), C21H25N7O17P3, charge -3, SMILES NC(=O)C1=CC=C[N+]([C@@H]2O[C@H](COP(=O)([O-])OP(=O)([O-])OC[C@H]3O[C@@H](N4C=NC5=C4N=CN=C5N)[C@H](OP(=O)([O-])[O-])[C@@H]3O)[C@@H](O)[C@H]2O)=C1
- O-[S-3-oxo-(15Z,27Z-hexatetracontadienoylpantetheine)-4'-phosphoryl]-L-serine residue (MNXM11025; chebi:87899), C60H109N3O10PS*2, charge -1, SMILES [*]N[C@@H](COP(=O)([O-])OCC(C)(C)[C@@H](O)C(=O)NCCC(=O)NCCSC(=O)CC(=O)CCCCCCCCCCC/C=C\CCCCCCCCCC/C=C\CCCCCCCCCCCCCCCCCC)C([*])=O
- H(+) (MNXM1; mnx:PROTON), H, charge 1, SMILES [H+]
- NADPH (MNXM738702; chebi:57783), C21H26N7O17P3, charge -4, SMILES NC(=O)C1=CN([C@@H]2O[C@H](COP(=O)([O-])OP(=O)([O-])OC[C@H]3O[C@@H](N4C=NC5=C4N=CN=C5N)[C@H](OP(=O)([O-])[O-])[C@@H]3O)[C@@H](O)[C@H]2O)C=CC1
EC numbers: 1.1.1.100 (3-oxoacyl-[acyl-carrier-protein] reductase); 1.1.1.M9

The same reaction in each source database:
- MetaCyc RXN1G-481 (cis,cis-delta15,27-3-oxo-C46:2-[acyl-carrier protein] reductase): a cis,cis-delta15,27-3-hydroxyC46:2-[acp] + NADP+ <= a cis,cis-delta15,27-3-oxo-C46:2-[acp] + NADPH + H+
- ModelSEED rxn26668 (cis,cis-delta15,27-3-oxo-C46:2-[acyl-carrier protein] reductase; RXN1G-481.c): NADPH + H+ + a cis,cis-delta15,27-3-oxo-C46:2-[acp] = NADP + a cis,cis-delta15,27-3-hydroxyC46:2-[acp]
- ModelSEED rxn38632 (cis,cis-delta15,27-3-oxo-C46:2-[acyl-carrier protein] reductase; RXN1G-481.d): NADPH + H+ + a cis,cis-delta15,27-3-oxo-C46:2-[acp] = NADP + a cis,cis-delta15,27-3-hydroxyC46:2-[acp]
- ModelSEED rxn38633 (cis,cis-delta15,27-3-oxo-C46:2-[acyl-carrier protein] reductase; RXN1G-481.m): NADPH + H+ + a cis,cis-delta15,27-3-oxo-C46:2-[acp] = NADP + a cis,cis-delta15,27-3-hydroxyC46:2-[acp]
- ModelSEED rxn38634 (cis,cis-delta15,27-3-oxo-C46:2-[acyl-carrier protein] reductase; RXN1G-481.n): NADPH + H+ + a cis,cis-delta15,27-3-oxo-C46:2-[acp] = NADP + a cis,cis-delta15,27-3-hydroxyC46:2-[acp]
